Organism: Homo sapiens
Source: UniProt family, family

Members (5):
1. CDIPT, CEPT1, CHPT1, CRLS1, SELENOI

Category: CDP-alcohol phosphatidyltransferase class-I